rose anthocyanin biosynthesis II (via cyanidin 3-O-β-D-glucoside)

Organisms with evidence: Rosa hybrid cultivar
Source: PlantCyc 17.0

Steps:
1. cyanidin + UDP-α-D-glucose => cyanidin-3-O-β-D-glucoside + UDP + H+ (EC 2.4.1.115; RXN1F-775)
   enzyme: UDP-glucose:cyanidin 3-O-β-D-glucosyltransferase [Vitis labrusca], encoded by 3GT; evidence: PMID 9535914, 22098678. Note: Utilizing oligonucleotide primers used to characterize anthocyanidin 3-O-glucosyltransferase (VV3GT) () the cDNA encoding UDP-glucose:cyanidin 3-O-β-D-glucosyltransferase (VL3GT) was identified and cloned from exocarps of Vitis labrusca. The cDNA was recombinant expressed in Escherichia coli, purified to homogeneity and biochemically characterized. The 3GT from Vitis labrusca showed a 98% and 96% identity on the nucleotide and amino acid sequence, respectively to the VV3GT of Vitis vinifera. The VL3GT possesses the typical PSPG box, belongs to the glucosyltransferase familie 1 and has been phylogenetically grouped together with 3GT's of Arabidopsis, Gentiana, Petunia and Dianthus. It was shown that the in vitro activity of VL3GT was directed towards anthocyanins and flavonols. Cyanidin was the preferred substrate for the regiospecific 3-O-glucosylation but VL3GT was also able to glucosylate quercetin in the 3- and 7-position yielding quercetin 7-O-glucoside and quercetin 3,7-O-diglucoside, respectively. However, the expression of the VL3GT and the activity of the enzyme determined in crude exocarp extracts clearly coincided with the developmental stages of the berries (post-veraison = after the onset of ripening), localization (exocarp) and anthocyanin accumulation whereas the flavonol glucosylation was highest before veraison, localized mainly to the mesocarp and unrelated to anthocyanin accumulation.
   enzyme: cyanidin 3-O-glucosyltransferase [Rosa hybrid cultivar], encoded by 3GT. Note: The major anthocyanin in suspension cells of Rosa hybrid cultivar (cultivar 'Charleston) is cyanidin-3-O-β-D-glucoside. Based on the high amino acid identity (88%) with the flavonoid 3-O-glucosyltransferase of Fragaria x ananassa and Vitis vinifera, Malus domestica, and Aralia cordata (54-62%) the cDNA fragment encoding the putative flavonoid 3-O-glucosyltransferase (UF3GT) was cloned and its expression investigated under varying light conditions in suspension cells of Rosa. The expression of the UF3GT was highest when anthocyanin production became evident and increased under UV-B radiation when added to white light. It was suggested that UF3GT is activated by UV-B radiation. At least in suspension cultures of Rosa hybrid cultivar (cv 'Charleston) cyanidin-3-O-β-D-glucoside appears to be the major pathway product catalyzed by UF3GT. UF3GT was especially highly expressed in the later stage of flower unfolding and strongly correlated with anthocyanin biosynthesis.
   enzyme: UDP-D-glucose:cyanidin 3-O-β-D-glucosyltransferase [Vitis vinifera], encoded by pGUT8; evidence: PMID 9535914. Note: The cDNA encoding the anthocyanin 3-O-glucosyltransferase (UFGT) in Vitis vinifera attaching a glucose moiety to the 3-position of the C-ring was isolated and recombinant expressed in E. coli. The purified, recombinant enzyme expressed a high affinity towards flavonol and anthocyanidin substrates. However, a comparison of the UFGT acitivity obtained from two Vitis vinifera varieties, one with white berries and the other one having red berries demonstrated that the enzyme is not responsible for the glucosylation of flavonols in planta despite its ability to do so in vitro. Hence, the true natural substrates for the UFGT are anthocyanidins produced in the red grapes. The glucosylation reaction was strongly inhibited by Cu 2+ but it has been found that Cu2+ acts rather on the anthocyanidin substrates (bleaching, structure change) than on the enzyme itself.
   enzyme: anthocyanidin 3-O-glucosyltransferase [Arabidopsis thaliana], encoded by UGT78D2 (AT5G17050); evidence: PMID 15807784, 17277900. Note: The At5g17050 gene has been found to encode a flavonoid 3-O-glucosyltransferase in Arabidopsis thaliana introducing a glucose group to the 3-position of the flavonoid C-ring. The gene was induced in response to plants overexpressing the PAP1 gene encoding an MYB transcription factor. Homozygote mutants bearing T-DNA insertions of the gene did not produce the protein and were found to contain significantly less anthocyanins than the wild type. The molecular function was confirmed by expressing recombinant proteins in E. coli. The enzyme accepted both anthocyanidins (cyanidin, pelargonidin and delphinidin) and flavonols (kaempferol, quercetin and myricetin) and converted them to the corresponding 3-O-glucosides. The enzyme also accepted flavonoids which have not been found in Arabidopsis (delphinidin, myricetin). The molecular function of At5g17050 as flavonoid/anthocyanin 3-O-glucosyltransferase was confirmed using the anthocyaninless1 (anl1) mutant of Arabidopsis which showed a dramatic loss of glucosylated anthocyanin. The gene At5g17050 was expressed in all tissues investigated such as rosette leaves, stems, flower buds and roots.
   enzyme: UDP-glucose:cyanidin 3-O-β-D-glucosyltransferase [Senecio], gene not recorded; activated by Al3+; inhibited by Mn2+, Hg2+, p-chloromercuribenzoate. Note: The activity of a cyanidin 3-O-glucosyltransferase was identified and partially purified from flower buds of Senecio x hybridus. The 3-O-glucosyltransferase was able to glucosylate cyanidin generating cyanidin-3-O-β-D-glucoside in the process. Besides cyanidin only the flavanol quercetin was accepted indicating a narrow glucosylation specificity towards cyanidin. Other anthocyanins or other ring positions (7, 5, 3') were not glucosylated by the Senecio cyanidin 3-O-glucosyltransferase. The highest activity of the enzyme was found at stage 5 of the flower bud development.
   enzyme: cyanidin 3-O-glucosyltransferase [Rosa hybrid cultivar], encoded by A3GT. Note: The rose cultivars 'Charleston' and 'Ehigasa' accumulate both cyanidin-3-O-β-D-glucoside and cyanidin 3,5-di-O-β-D-glucoside in mature petals indicating an existing pathway to cyanidin-3-O-β-D-glucoside. The activity of an flavonoid 3-O-glucosyltransferase specific for the UDP-α-D-glucose dependent 3-O-glucosylation of the C-ring in anthocyanidins was identified in petal extracts of Rosa hybrid cultivar. Using DNA sequences of anthocyanidin 3-O-glucosyltransferases from other species (petunia, gentian, perilla) as templates the screening of a directional cDNA library of young colored rose leaves resulted in the identification of the cDNA for the rose anthocyanidin 3-O-glucosyltransferase (UF3GT1). The UF3GT1 was recombinant expressed in Escherichia coli and some of the catalytic properties determined. The UF3GT1 accepted the anthocyanidins cyanidin (57% relative activity), pelargonidin (100% relative activity) and delphinidin (89% relative activity). The expression of UF3GT1 correlated with anthocyanin accumulation in mature petals of the cultivars 'Charleston' and 'Ehigasa'. However, in other cultivars UF3GT1 was not present, hence not involved in cyanidin-3-O-β-D-glucoside formation.
   enzyme: anthocyanidin 3-O-glucosyltransferase [Lotus japonicus], encoded by Lj4g0021591
   enzyme: UDP-glucose:cyanidin 3-O-β-D-glucosyltransferase [Freesia hybrid cultivar], encoded by 3GT1; evidence: PMID 21318353, 15313223. Note: The cDNA encoding cyanidin 3-O-glucosyltransferase (3GT1) was identified from a cDNA library of red petals of Freesia hybrida utilizing a cyanidin 3-O-glucosyltransferase probe from Arabidopsis thaliana. The cDNA was recombinant expressed in Escherichia coli, purified to homogeneity and shown to catalyze the 3-O-glucosylation of cyanidin yielding cyanidin-3-O-β-D-glucoside. The molecular function of 3GT1 was also confirmed through silencing of the native cyanidin 3-O-glucosyltransferase by hairpin RNA interference introducing a partial cDNA sequence from 3GT1 into transformed Petunia lines. The transformed Petunia lines with the knocked down 3-GT underwent a flower color change from red to pink with an overall loss of 85% anthocyanin. The gene possessed the PSPG box, a common domain shared by all glucosyltransferases, and was phylogenetically classified as member of the monocotyledon subgroup of glycosyltransferase family 1. The last amino acid residue in that box was a glutamine indicating its sugar donor specificity towards UDP-α-D-glucose (see also ). The expression of 3GT1 was dependent on the developmental stage of flowering, reaching a peak at the open flower stage. Although 3GT1 was expressed in all organs it was highest in pigmented petals. The expression level of 3GT1 was high and comparatively similar in red and pink petals, lower in yellow petals and could not be found in white petals indicating the direct involvement of the enzyme in the anthocyanin pigment biosynthesis.
2. cyanidin-3-O-β-D-glucoside + UDP-α-D-glucose => cyanidin 3,5-di-O-β-D-glucoside + UDP (EC 2.4.1.298; RXN-8169)
   enzyme: anthocyanin 5-O-glucosyltransferase [Perilla frutescens], encoded by PF3R4; inhibited by p-chloromercuribenzoate
   enzyme: cyanidin 5-O-glucosyltransferase [Rosa hybrid cultivar], encoded by 5GT. Note: Based on the amino acid identity (51-54%) with the flavonoid 5-O-glucosyltransferases of Petunia x hybrida, Perilla frutescens and Glandularia x hybrida the cDNA fragment encoding the putative flavonoid 5-O-glucosyltransferase (UF5GT) was cloned and its expression investigated under varying light conditions in petals harvested from different development stages of Rosa hybrid cultivar (cultivar 'Charleston'). The structure of the UF5GT contained the signature motif characteristic for glucosyltransferase genes. The temporal and developmental expression of the UF5GT correlated with the later stage of anthocyanin production and increased under UV-B radiation when added to white light. The UF5GT was less expressed than UF3GT resulting in a higher accumulation of cyanidin-3-O-β-D-glucoside than cyanidin 3,5-di-O-β-D-glucoside. UF5GT remained active at a lower level throughout the second half of flower development.
   enzyme: anthocyanin 5-O-glucosyltransferase [Glandularia x hybrida], encoded by HGT8; inhibited by p-chloromercuribenzoate

Genes (9): 3GT, pGUT8, UGT78D2, A3GT, Lj4g0021591, 3GT1, PF3R4, 5GT, HGT8

Identifier: PWY-7262
Pathway class: Glycosylation; Anthocyanin Biosynthesis
Expected taxonomic range: Rosales
References: PMID 15944692

Summary:
The petal color of rose hybrids of the cultivar 'Charleston' are characterized by a color change from yellow to red shortly after the opening of the flower. This change of color is caused by the enzymatic activities of anthocyanin specific glucosyltransferases forming anthocyanidin glucosides. While in most cultivated roses the anthocyanidin diglucoside cyanidin 3,5-di-O-β-D-glucoside accumulates [PMID 15944692] (see rose anthocyanin biosynthesis I (via cyanidin 5-O-β-D-glucoside)) other cultivars, i.e. Rosa hybrid cultivar cv 'Charleston' and some wild roses accumulate cyanidin-3-O-β-D-glucoside instead. It has been shown that both in isolated petals of different developmental stages and suspension cultures of the cultivar 'Charleston' the flavonoid 3-O-glucosyltransferase is highly active in the late stage of anthocyanin biosynthesis accumulating preferably cyanidin-3-O-β-D-glucoside. Activity of anthocyanidin 5,3-O-glycosyltransferase [PMID 15944692] cannot be found and the smaller amount of cyanidin 3,5-di-O-β-D-glucoside produced in the petals is catalyzed by flavonoid 5-O-glucosyltransferase. Form petals of the rose cultivar "Ehigasa' accumulating both cyanidin-3-O-β-D-glucoside and cyanidin 3,5-di-O-β-D-glucoside a cyanidin 3-O-glucosyltransferase was isolated and characterized which accepted all three major anthocyanins, i.e. cyanidin, pelargonidin and delphinidin.
